norfenefrine
Rattus norvegicus, Comparative Toxicogenomics Database, MeSH C005310

Norfenefrine results in increased activity of protein:
- G6pd (PMID 1378361)

Interactions in context:
- Prazosin inhibits the reaction [norfenefrine results in increased activity of G6PD protein] (PMID 1378361)
